Regulon: MntR regulon
Species: Mesorhizobium sp. BNC1
Database: RegPrecise 3
Biological process: Manganese homeostasis
Effector: Manganese ion, (Mn2+)
Regulator family: DtxR
Regulator locus tag: Meso_4423
Regulog: MntR - Rhizobiales
Regulator type: Transcription factor
Regulation mode: repressor
Size: 4 genes in 2 operons
Method: comparative genomics reconstruction; positions are relative to the first gene's start codon

Regulated operons:
- mntR. Sites: ATTATAGCAAATGCTATTTC at -109 (score 5.8); TCCATAGCCGAGGCTATAAT at -46 (score 5.1). Genes: mntR (Meso_4423): Manganese homeostasis transcriptional regulator MntR, DtxR family.
- COG2132-COG0428-cycX. Sites: ATTATAGCCTCGGCTATGGA at -136 (score 5.1); GAAATAGCATTTGCTATAAT at -73 (score 5.8). Genes: COG2132 (Meso_4422): Putative metal oxidase; COG0428 (Meso_4421): Putative metal cation transporter; cycX (Meso_4420): Cytochrome c556.
